Human-GEM: Beta oxidation of even-chain fatty acids (mitochondrial)
Organism: Homo sapiens
57 reactions and 15 genes.

- docosanoyl-CoA + FAD -> (2E)-docosenoyl-CoA + FADH2 in the mitochondria. acyl-CoA dehydrogenase (docosanoyl-CoA) (EC 1.3.8.8, 1.3.8.9), encoded by ACADVL or ACADL or ACAD9 or ACAD11. PMID 21237683.
- (2E)-docosenoyl-CoA + H2O -> 3-hydroxydocosanoyl-CoA in the mitochondria. hydroxyacyl-CoA dehydrogenase trifunctional multienzyme complex ((2E)-docosenoyl-CoA) (EC 4.2.1.17), encoded by HADHA.
- 3-hydroxydocosanoyl-CoA + NAD+ -> 3-oxodocosanoyl-CoA + H+ + NADH in the mitochondria. 3-hydroxyacyl-CoA dehydrogenase (3-hydroxydocosanoyl-CoA) (EC 1.1.1.35, 1.1.1.211), encoded by HADHA and HADHB.
- 3-oxodocosanoyl-CoA + CoA -> acetyl-CoA + eicosanoyl-CoA in the mitochondria. acetyl-CoA C-acyltransferase (3-oxodocosanoyl-CoA) (EC 2.3.1.16, 1.1.1.211), encoded by HADHA and HADHB.
- eicosanoyl-CoA + FAD -> (2E)-eicosenoyl-CoA + FADH2 in the mitochondria. acyl-CoA dehydrogenase (eicosanoyl-CoA) (EC 1.3.8.8, 1.3.8.9), encoded by ACADVL or ACADL or ACAD9 or ACAD11. PMID 21237683.
- (2E)-eicosenoyl-CoA + H2O -> 3-hydroxyeicosanoyl-CoA in the mitochondria. hydroxyacyl-CoA dehydrogenase trifunctional multienzyme complex ((2E)-eicosenoyl-CoA) (EC 4.2.1.17), encoded by HADHA.
- 3-hydroxyeicosanoyl-CoA + NAD+ -> 3-oxoeicosanoyl-CoA + H+ + NADH in the mitochondria. 3-hydroxyacyl-CoA dehydrogenase (3-hydroxyeicosanoyl-CoA) (EC 1.1.1.35, 1.1.1.211), encoded by HADHA and HADHB.
- 3-oxoeicosanoyl-CoA + CoA -> acetyl-CoA + stearoyl-CoA in the mitochondria. acetyl-CoA C-acyltransferase (3-oxoeicosanoyl-CoA) (EC 2.3.1.16, 1.1.1.211), encoded by HADHA and HADHB.
- FAD + stearoyl-CoA -> (2E)-octadecenoyl-CoA + FADH2 in the mitochondria. medium-chain acyl-CoA dehydrogenase (stearoyl-CoA) (EC 1.3.8.7, 1.3.8.8, 1.3.8.9, 1.3.99.-), encoded by ACADVL or ACADL or ACADM or ACAD9. PMID 20490924.
- (2E)-octadecenoyl-CoA + H2O -> 3-hydroxyoctadecanoyl-CoA in the mitochondria. hydroxyacyl-CoA dehydrogenase trifunctional multienzyme complex ((2E)-octadecenoyl-CoA) (EC 4.2.1.17), encoded by HADHA. PMID 20490924.
- 3-hydroxyoctadecanoyl-CoA + NAD+ -> 3-oxooctadecanoyl-CoA + H+ + NADH in the mitochondria. 3-hydroxyacyl-CoA dehydrogenase (3-hydroxyoctadecanoyl-CoA) (EC 1.1.1.35, 1.1.1.211), encoded by HADHA and HADHB. PMID 20490924.
- 3-oxooctadecanoyl-CoA + CoA -> acetyl-CoA + palmitoyl-CoA in the mitochondria. acetyl-CoA C-acyltransferase (3-oxooctadecanoyl-CoA) (EC 2.3.1.16, 1.1.1.211), encoded by HADHA and HADHB. PMID 20490924.
- FAD + palmitoyl-CoA -> (2E)-hexadecenoyl-CoA + FADH2 in the mitochondria. palmitoyl-CoA:electron-transfer flavoprotein 2,3-oxidoreductase (EC 1.3.8.7, 1.3.8.8, 1.3.8.9, 1.3.99.-), encoded by ACADVL or ACADL or ACADM or ACAD9. PMID 13295225, 1540149, 17603022, 1774065, 3597357, 6240978, 7876265.
- (2E)-hexadecenoyl-CoA + H2O -> (S)-3-hydroxyhexadecanoyl-CoA in the mitochondria. (S)-3-Hydroxyhexadecanoyl-CoA hydro-lyase (EC 4.2.1.17), encoded by HADHA. PMID 8012501, 8188243, 1550553.
- (S)-3-hydroxyhexadecanoyl-CoA + NAD+ -> 3-oxopalmitoyl-CoA + H+ + NADH in the mitochondria. (S)-3-Hydroxyhexadecanoyl-CoA:NAD+ oxidoreductase (EC 1.1.1.35, 1.1.1.211), encoded by (HADHA and HADHB) or HADH or HSD17B10. PMID 10231530, 10329704, 1550553, 1651711, 7150615, 8188243, 8687463, 9553139.
- 3-oxopalmitoyl-CoA + CoA -> acetyl-CoA + myristoyl-CoA in the mitochondria. myristoyl-CoA:acetylCoA C-myristoyltransferase (EC 2.3.1.16, 1.1.1.211), encoded by HADHA and HADHB. PMID 10706581, 1121274, 1679347, 3194209, 6378901, 8241273.
- FAD + myristoyl-CoA -> (2E)-tetradecenoyl-CoA + FADH2 in the mitochondria. tetradecanoyl-CoA:electron-transfer flavoprotein 2,3-oxidoreductase (EC 1.3.8.7, 1.3.8.8, 1.3.8.9, 1.3.99.-, 1.3.3.6), encoded by ACADVL or ACOX3 or ACADL or ACADM or ACOX1 or ACAD9. PMID 13295225, 1540149, 17603022, 1774065, 3597357, 6240978, 7876265.
- (2E)-tetradecenoyl-CoA + H2O -> (S)-3-hydroxytetradecanoyl-CoA in the mitochondria. (S)-3-Hydroxytetradecanoyl-CoA hydro-lyase (EC 4.2.1.17), encoded by HADHA. PMID 8012501, 8188243, 1550553.
- (S)-3-hydroxytetradecanoyl-CoA + NAD+ -> 3-oxotetradecanoyl-CoA + H+ + NADH in the mitochondria. (S)-3-Hydroxytetradecanoyl-CoA:NAD+ oxidoreductase (EC 1.1.1.35, 1.1.1.211), encoded by (HADHA and HADHB) or HADH or HSD17B10. PMID 10231530, 10329704, 1550553, 1651711, 7150615, 8188243, 8687463, 9553139.
- 3-oxotetradecanoyl-CoA + CoA -> acetyl-CoA + lauroyl-CoA in the mitochondria. Lauroyl-CoA:acetyl-CoA C-acyltransferase (EC 2.3.1.16, 1.1.1.211), encoded by (HADHA and HADHB) or ACAA2. PMID 1121274, 1679347, 3194209, 6378901, 8241273, 1550553.
- FAD + lauroyl-CoA -> (2E)-dodecenoyl-CoA + FADH2 in the mitochondria. lauroyl-CoA:electron-transfer flavoprotein 2,3-oxidoreductase (EC 1.3.8.7, 1.3.8.8, 1.3.8.9, 1.3.99.-, 1.3.3.6), encoded by ACADVL or ACADL or ACADM or ACAD9. PMID 13295225, 1540149, 17603022, 1774065, 3597357, 6240978, 7876265.
- (2E)-dodecenoyl-CoA + H2O -> (S)-3-hydroxydodecanoyl-CoA in the mitochondria. (S)-3-Hydroxydodecanoyl-CoA hydro-lyase (EC 1.3.3.6, 4.2.1.17), encoded by HADHA or ECHS1. PMID 17603022, 1774065, 3597357, 6240978, 7876265, 8012501, 8188243, 13295248.
- (S)-3-hydroxydodecanoyl-CoA + NAD+ -> 3-oxododecanoyl-CoA + H+ + NADH in the mitochondria. (S)-3-hydroxydodecanoyl-CoA:NAD+ oxidoreductase (EC 1.1.1.35, 1.1.1.211), encoded by (HADHA and HADHB) or HADH or HSD17B10. PMID 10231530, 10329704, 1550553, 1651711, 7150615, 8188243, 8687463, 9553139.
- 3-oxododecanoyl-CoA + CoA -> acetyl-CoA + decanoyl-CoA in the mitochondria. Decanoyl-CoA:acetyl-CoA C-acyltransferase (EC 2.3.1.16, 1.1.1.211), encoded by (HADHA and HADHB) or ACAA2. PMID 1121274, 1679347, 3194209, 6378901, 8241273, 1550553.
- decanoyl-CoA + FAD -> (2E)-decenoyl-CoA + FADH2 in the mitochondria. decanoyl-CoA:electron-transfer flavoprotein 2,3-oxidoreductase (EC 1.3.8.7, 1.3.99.-, 1.3.3.6), encoded by ACOX3 or ACOX1 or ACADM or ACAD9. PMID 13295225, 3597357, 17603022, 1774065, 6240978, 7876265.
- (2E)-decenoyl-CoA + H2O -> (S)-hydroxydecanoyl-CoA in the mitochondria. (S)-Hydroxydecanoyl-CoA hydro-lyase (EC 4.2.1.17), encoded by HADHA or ECHS1. PMID 8012501, 8188243, 13295248.
- (S)-hydroxydecanoyl-CoA + NAD+ -> 3-oxodecanoyl-CoA + H+ + NADH in the mitochondria. (S)-hydroxydecanoyl-CoA:NAD+ oxidoreductase (EC 1.1.1.35, 1.1.1.211), encoded by (HADHA and HADHB) or HADH or HSD17B10. PMID 10231530, 10329704, 1550553, 1651711, 7150615, 8188243, 8687463, 9553139.
- 3-oxodecanoyl-CoA + CoA -> acetyl-CoA + octanoyl-CoA in the mitochondria. Octanoyl-CoA:acetyl-CoA C-acyltransferase (EC 2.3.1.16, 1.1.1.211), encoded by (HADHA and HADHB) or ACAA2. PMID 1121274, 1679347, 3194209, 6378901, 8241273, 1550553.
- FAD + octanoyl-CoA -> (2E)-octenoyl-CoA + FADH2 in the mitochondria. octanoyl-CoA:electron-transfer flavoprotein 2-oxidoreductase (EC 1.3.8.7, 1.3.99.-, 1.3.3.6), encoded by ACOX3 or ACOX1 or ACADM or ACAD9. PMID 17603022, 1774065, 13295225, 3597357, 6240978, 7876265.
- (2E)-octenoyl-CoA + H2O -> (S)-hydroxyoctanoyl-CoA in the mitochondria. (S)-Hydroxyoctanoyl-CoA hydro-lyase (EC 4.2.1.17), encoded by HADHA or ECHS1. PMID 8012501, 8188243, 13295248.
- (S)-hydroxyoctanoyl-CoA + NAD+ -> 3-oxooctanoyl-CoA + H+ + NADH in the mitochondria. (S)-hydroxyoctanoyl-CoA:NAD+ oxidoreductase (EC 1.1.1.35, 1.1.1.211), encoded by (HADHA and HADHB) or HADH or HSD17B10. PMID 10231530, 10329704, 1550553, 1651711, 7150615, 8188243, 8687463, 9553139.
- 3-oxooctanoyl-CoA + CoA -> acetyl-CoA + hexanoyl-CoA in the mitochondria. Hexanoyl-CoA:acetyl-CoA C-acyltransferase (EC 2.3.1.16, 1.1.1.211), encoded by (HADHA and HADHB) or ACAA2. PMID 1121274, 1679347, 3194209, 6378901, 8241273, 1550553.
- FAD + hexanoyl-CoA -> (2E)-hexenoyl-CoA + FADH2 in the mitochondria. hexanoyl-CoA:electron-transfer flavoprotein 2,3-oxidoreductase (EC 1.3.8.5, 1.3.3.6), encoded by ACOX3 or ACOX1 or ACADSB. PMID 13295225, 3597357, 17603022, 1774065, 6240978, 7876265.
- (2E)-hexenoyl-CoA + H2O -> (S)-hydroxyhexanoyl-CoA in the mitochondria. (S)-Hydroxyhexanoyl-CoA hydro-lyase (EC 4.2.1.17), encoded by HADHA or ECHS1. PMID 8012501, 8188243, 13295248.
- (S)-hydroxyhexanoyl-CoA + NAD+ -> 3-oxohexanoyl-CoA + H+ + NADH in the mitochondria. (S)-hydroxyhexanoyl-CoA:NAD+ oxidoreductase (EC 1.1.1.35, 1.1.1.211), encoded by (HADHA and HADHB) or HADH or HSD17B10. PMID 10231530, 10329704, 1550553, 1651711, 7150615, 8188243, 8687463, 9553139.
- 3-oxohexanoyl-CoA + CoA -> acetyl-CoA + butyryl-CoA in the mitochondria. butanoyl-CoA:acetyl-CoA C-butanoyltransferase (EC 2.3.1.16, 1.1.1.211), encoded by (HADHA and HADHB) or ACAA2. PMID 10806397, 1121274, 1679347, 1735445, 1979337, 2048733, 3194209, 6378901, 8241273, 1550553.
- (9E)-tetradecenoyl-CoA + 6 CoA + 5 FAD + 6 H2O + 6 NAD+ -> 7 acetyl-CoA + 5 FADH2 + 6 H+ + 6 NADH in the mitochondria. enoyl-CoA hydratase ((9E)-tetradecenoyl-CoA) (EC 4.2.1.17, 1.1.1.35, 1.1.1.211, 1.3.8.7, 1.3.8.8, 1.3.8.9, 2.3.1.16), encoded by ACAA1 or HSD17B10 or ACADVL or HADHA or ACADL or ACADM or ECHS1 or HADHB or HADH or ACAA2 or ACAD9.
- (13Z)-octadecenoyl-CoA + 8 CoA + 7 FAD + 8 H2O + 8 NAD+ -> 9 acetyl-CoA + 7 FADH2 + 8 H+ + 8 NADH in the mitochondria. enoyl-CoA hydratase ((13Z)-octadecenoyl-CoA) (EC 4.2.1.17, 1.1.1.35, 1.1.1.211, 1.3.8.7, 1.3.8.8, 1.3.8.9, 2.3.1.16), encoded by ACAA1 or HSD17B10 or ACADVL or HADHA or ACADL or ACADM or ECHS1 or HADHB or HADH or ACAA2 or ACAD9.
- (9E)-octadecenoyl-CoA + 8 CoA + 7 FAD + 8 H2O + 8 NAD+ -> 9 acetyl-CoA + 7 FADH2 + 8 H+ + 8 NADH in the mitochondria. enoyl-CoA hydratase ((9E)-octadecenoyl-CoA) (EC 4.2.1.17, 1.1.1.35, 1.1.1.211, 1.3.8.7, 1.3.8.8, 1.3.8.9, 2.3.1.16), encoded by ACAA1 or HSD17B10 or ACADVL or HADHA or ACADL or ACADM or ECHS1 or HADHB or HADH or ACAA2 or ACAD9.
- (7Z)-octadecenoyl-CoA + 8 CoA + 7 FAD + 8 H2O + 8 NAD+ -> 9 acetyl-CoA + 7 FADH2 + 8 H+ + 8 NADH in the mitochondria. enoyl-CoA hydratase ((7Z)-octadecenoyl-CoA) (EC 4.2.1.17, 1.1.1.35, 1.1.1.211, 1.3.8.7, 1.3.8.8, 1.3.8.9, 2.3.1.16), encoded by ACAA1 or HSD17B10 or ACADVL or HADHA or ACADL or ACADM or ECHS1 or HADHB or HADH or ACAA2 or ACAD9.
- (6Z,9Z)-octadecadienoyl-CoA + 8 CoA + 6 FAD + 8 H2O + 8 NAD+ -> 9 acetyl-CoA + 6 FADH2 + 8 H+ + 8 NADH in the mitochondria. enoyl-CoA hydratase ((6Z,9Z)-octadecadienoyl-CoA) (EC 4.2.1.17, 1.1.1.35, 1.1.1.211, 1.3.8.7, 1.3.8.8, 1.3.8.9, 2.3.1.16), encoded by ACAA1 or HSD17B10 or ACADVL or HADHA or ACADL or ACADM or ECHS1 or HADHB or HADH or ACAA2 or ACAD9.
- 9-eicosenoyl-CoA + 9 CoA + 8 FAD + 9 H2O + 9 NAD+ -> 10 acetyl-CoA + 8 FADH2 + 9 H+ + 9 NADH in the mitochondria. enoyl-CoA hydratase (9-eicosenoyl-CoA) (EC 4.2.1.17, 1.1.1.35, 1.1.1.211, 1.3.8.7, 1.3.8.8, 1.3.8.9, 2.3.1.16), encoded by ACAA1 or HSD17B10 or ACADVL or HADHA or ACADL or ACADM or ECHS1 or HADHB or HADH or ACAA2 or ACAD9.
- (8Z,11Z)-eicosadienoyl-CoA + 9 CoA + 7 FAD + 9 H2O + 9 NAD+ -> 10 acetyl-CoA + 7 FADH2 + 9 H+ + 9 NADH in the mitochondria. enoyl-CoA hydratase ((8Z,11Z)-eicosadienoyl-CoA) (EC 4.2.1.17, 1.1.1.35, 1.1.1.211, 1.3.8.7, 1.3.8.8, 1.3.8.9, 2.3.1.16), encoded by ACAA1 or HSD17B10 or ACADVL or HADHA or ACADL or ACADM or ECHS1 or HADHB or HADH or ACAA2 or ACAD9.
- (5Z,8Z,11Z)-eicosatrienoyl-CoA + 9 CoA + 6 FAD + 9 H2O + 9 NAD+ -> 10 acetyl-CoA + 6 FADH2 + 9 H+ + 9 NADH in the mitochondria. enoyl-CoA hydratase ((5Z,8Z,11Z)-eicosatrienoyl-CoA) (EC 4.2.1.17, 1.1.1.35, 1.1.1.211, 1.3.8.7, 1.3.8.8, 1.3.8.9, 2.3.1.16), encoded by ACAA1 or HSD17B10 or ACADVL or HADHA or ACADL or ACADM or ECHS1 or HADHB or HADH or ACAA2 or ACAD9.
- (11Z)-docosenoyl-CoA + 10 CoA + 9 FAD + 10 H2O + 10 NAD+ -> 11 acetyl-CoA + 9 FADH2 + 10 H+ + 10 NADH in the mitochondria. enoyl-CoA hydratase ((11Z)-docosenoyl-CoA) (EC 4.2.1.17, 1.1.1.35, 1.1.1.211, 1.3.8.7, 1.3.8.8, 1.3.8.9, 2.3.1.16), encoded by ACAA1 or HSD17B10 or ACADVL or HADHA or ACADL or ACADM or ECHS1 or HADHB or HADH or ACAA2 or ACAD9.
- (7Z,10Z,13Z,16Z)-docosatetraenoyl-CoA + 10 CoA + 6 FAD + 10 H2O + 10 NAD+ -> 11 acetyl-CoA + 6 FADH2 + 10 H+ + 10 NADH in the mitochondria. enoyl-CoA hydratase ((7Z,10Z,13Z,16Z)-docosatetraenoyl-CoA) (EC 4.2.1.17, 1.1.1.35, 1.1.1.211, 1.3.8.7, 1.3.8.8, 1.3.8.9, 2.3.1.16), encoded by ACAA1 or HSD17B10 or ACADVL or HADHA or ACADL or ACADM or ECHS1 or HADHB or HADH or ACAA2 or ACAD9.
- (11Z,14Z)-eicosadienoyl-CoA + 9 CoA + 7 FAD + 9 H2O + 9 NAD+ -> 10 acetyl-CoA + 7 FADH2 + 9 H+ + 9 NADH in the mitochondria. enoyl-CoA hydratase ((11Z,14Z)-eicosadienoyl-CoA) (EC 4.2.1.17, 1.1.1.35, 1.1.1.211, 1.3.8.7, 1.3.8.8, 1.3.8.9, 2.3.1.16), encoded by ACAA1 or HSD17B10 or ACADVL or HADHA or ACADL or ACADM or ECHS1 or HADHB or HADH or ACAA2 or ACAD9.
- (13Z,16Z)-docosadienoyl-CoA + 10 CoA + 8 FAD + 10 H2O + 10 NAD+ -> 11 acetyl-CoA + 8 FADH2 + 10 H+ + 10 NADH in the mitochondria. enoyl-CoA hydratase ((13Z,16Z)-docosadienoyl-CoA) (EC 4.2.1.17, 1.1.1.35, 1.1.1.211, 1.3.8.7, 1.3.8.8, 1.3.8.9, 2.3.1.16), encoded by ACAA1 or HSD17B10 or ACADVL or HADHA or ACADL or ACADM or ECHS1 or HADHB or HADH or ACAA2 or ACAD9.
- 10,13,16-docosatrienoyl-CoA + 10 CoA + 7 FAD + 10 H2O + 10 NAD+ -> 11 acetyl-CoA + 7 FADH2 + 10 H+ + 10 NADH in the mitochondria. enoyl-CoA hydratase (10,13,16-docosatrienoyl-CoA) (EC 4.2.1.17, 1.1.1.35, 1.1.1.211, 1.3.8.7, 1.3.8.8, 1.3.8.9, 2.3.1.16), encoded by ACAA1 or HSD17B10 or ACADVL or HADHA or ACADL or ACADM or ECHS1 or HADHB or HADH or ACAA2 or ACAD9.
- (6Z,9Z,12Z,15Z)-octadecatetraenoyl-CoA + 8 CoA + 4 FAD + 8 H2O + 8 NAD+ -> 9 acetyl-CoA + 4 FADH2 + 8 H+ + 8 NADH in the mitochondria. enoyl-CoA hydratase ((6Z,9Z,12Z,15Z)-octadecatetraenoyl-CoA) (EC 4.2.1.17, 1.1.1.35, 1.1.1.211, 1.3.8.7, 1.3.8.8, 1.3.8.9, 2.3.1.16), encoded by ACAA1 or HSD17B10 or ACADVL or HADHA or ACADL or ACADM or ECHS1 or HADHB or HADH or ACAA2 or ACAD9.
- (8Z,11Z,14Z,17Z)-eicosatetraenoyl-CoA + 9 CoA + 5 FAD + 9 H2O + 9 NAD+ -> 10 acetyl-CoA + 5 FADH2 + 9 H+ + 9 NADH in the mitochondria. enoyl-CoA hydratase ((8Z,11Z,14Z,17Z)-eicosatetraenoyl-CoA) (EC 4.2.1.17, 1.1.1.35, 1.1.1.211, 1.3.8.7, 1.3.8.8, 1.3.8.9, 2.3.1.16), encoded by ACAA1 or HSD17B10 or ACADVL or HADHA or ACADL or ACADM or ECHS1 or HADHB or HADH or ACAA2 or ACAD9.
- (5Z,8Z,11Z,14Z,17Z)-eicosapentaenoyl-CoA + 9 CoA + 4 FAD + 9 H2O + 9 NAD+ -> 10 acetyl-CoA + 4 FADH2 + 9 H+ + 9 NADH in the mitochondria. enoyl-CoA hydratase ((5Z,8Z,11Z,14Z,17Z)-eicosapentaenoyl-CoA) (EC 4.2.1.17, 1.1.1.35, 1.1.1.211, 1.3.8.7, 1.3.8.8, 1.3.8.9, 2.3.1.16), encoded by ACAA1 or HSD17B10 or ACADVL or HADHA or ACADL or ACADM or ECHS1 or HADHB or HADH or ACAA2 or ACAD9.
- (7Z,10Z,13Z,16Z,19Z)-docosapentaenoyl-CoA + 10 CoA + 5 FAD + 10 H2O + 10 NAD+ -> 11 acetyl-CoA + 5 FADH2 + 10 H+ + 10 NADH in the mitochondria. enoyl-CoA hydratase ((7Z,10Z,13Z,16Z,19Z)-docosapentaenoyl-CoA) (EC 4.2.1.17, 1.1.1.35, 1.1.1.211, 1.3.8.7, 1.3.8.8, 1.3.8.9, 2.3.1.16), encoded by ACAA1 or HSD17B10 or ACADVL or HADHA or ACADL or ACADM or ECHS1 or HADHB or HADH or ACAA2 or ACAD9.
- (4Z,7Z,10Z,13Z,16Z,19Z)-docosahexaenoyl-CoA + 10 CoA + 4 FAD + 10 H2O + 10 NAD+ -> 11 acetyl-CoA + 4 FADH2 + 10 H+ + 10 NADH in the mitochondria. enoyl-CoA hydratase ((4Z,7Z,10Z,13Z,16Z,19Z)-docosahexaenoyl-CoA) (EC 4.2.1.17, 1.1.1.35, 1.1.1.211, 1.3.8.7, 1.3.8.8, 1.3.8.9, 2.3.1.16), encoded by ACAA1 or HSD17B10 or ACADVL or HADHA or ACADL or ACADM or ECHS1 or HADHB or HADH or ACAA2 or ACAD9.
- (11Z,14Z,17Z)-eicosatrienoyl-CoA + 9 CoA + 6 FAD + 9 H2O + 9 NAD+ -> 10 acetyl-CoA + 6 FADH2 + 9 H+ + 9 NADH in the mitochondria. enoyl-CoA hydratase ((11Z,14Z,17Z)-eicosatrienoyl-CoA) (EC 4.2.1.17, 1.1.1.35, 1.1.1.211, 1.3.8.7, 1.3.8.8, 1.3.8.9, 2.3.1.16), encoded by ACAA1 or HSD17B10 or ACADVL or HADHA or ACADL or ACADM or ECHS1 or HADHB or HADH or ACAA2 or ACAD9.
- 13,16,19-docosatrienoyl-CoA + 10 CoA + 7 FAD + 10 H2O + 10 NAD+ -> 11 acetyl-CoA + 7 FADH2 + 10 H+ + 10 NADH in the mitochondria. enoyl-CoA hydratase (13,16,19-docosatrienoyl-CoA) (EC 4.2.1.17, 1.1.1.35, 1.1.1.211, 1.3.8.7, 1.3.8.8, 1.3.8.9, 2.3.1.16), encoded by ACAA1 or HSD17B10 or ACADVL or HADHA or ACADL or ACADM or ECHS1 or HADHB or HADH or ACAA2 or ACAD9.
- 10,13,16,19-docosatetraenoyl-CoA + 10 CoA + 6 FAD + 10 H2O + 10 NAD+ -> 11 acetyl-CoA + 6 FADH2 + 10 H+ + 10 NADH in the mitochondria. enoyl-CoA hydratase (10,13,16,19-docosatetraenoyl-CoA) (EC 4.2.1.17, 1.1.1.35, 1.1.1.211, 1.3.8.7, 1.3.8.8, 1.3.8.9, 2.3.1.16), encoded by ACAA1 or HSD17B10 or ACADVL or HADHA or ACADL or ACADM or ECHS1 or HADHB or HADH or ACAA2 or ACAD9.